6,7-dimethyl-8-ribityllumazine synthase (gene RIBH, UniProt B9E7J1, HMDBP13887); also called DMRL synthase, LS, Lumazine synthase

Organism: Macrococcoides caseolyticum JCSC5402
EC: 2.5.1.78
Specific function: Catalyzes the formation of 6,7-dimethyl-8-ribityllumazine by condensation of 5-amino-6-(D-ribitylamino)uracil with 3,4-dihydroxy-2-butanone 4-phosphate. This is the penultimate step in the biosynthesis of riboflavin.
Domains: DMRL_synthase (PF00885)

Pathways:
Biosynthesis of cofactors (map01240); Biosynthesis of secondary metabolites (map01110); riboflavin biosynthesis; Riboflavin metabolism (map00740)

Associated metabolites:
Lumazine

Gene Ontology:
Biological process: riboflavin biosynthetic process
Cellular component: riboflavin synthase complex
Molecular function: 6,7-dimethyl-8-ribityllumazine synthase activity

References:
PMID 19074389